Reaction: H+ + NADPH + O2 + ent-Sandaracopimaradiene <-> H2O + NADP+ + 7beta-Hydroxy-ent-sandaracopimaradiene (SABIO-RK)

Oryza sativa: oryzalexin E synthase (EC 1.14.14.122), CYP76M6 (Q6Z5I7). Source: Characterization of CYP76M5-8 indicates metabolic plasticity within a plant biosynthetic gene cluster (PMID 22215681).
  - H+ + O2 + ent-Sandaracopimaradiene + NADPH => 7beta-Hydroxy-ent-sandaracopimaradiene + H2O + NADP+
Oryza sativa: oryzalexin D synthase (EC 1.14.14.123), CYP76M8 (Q6YTF1). Source: Characterization of CYP76M5-8 indicates metabolic plasticity within a plant biosynthetic gene cluster (PMID 22215681).
  - NADPH + H+ + O2 + ent-Sandaracopimaradiene => H2O + 7beta-Hydroxy-ent-sandaracopimaradiene + NADP+